Thymidylate synthase (gene TYMS, UniProt Q2TA32, BMDBP00536)

Organism: Bos taurus
Type: enzyme
EC: 2.1.1.45
General function: Nucleotide transport and metabolism
Specific function: Contributes to the de novo mitochondrial thymidylate biosynthesis pathway.

Reactions
dUMP + 5,10-Methylene-THF => 5-Thymidylic acid + Dihydrofolic acid
5-Thymidylic acid + Adenosine triphosphate <=> dTDP + ADP
dUMP + Adenosine triphosphate <=> dUDP + ADP

Pathways
DTTP biosynthesis; Pyrimidine Metabolism (SMP0087247)

Associated metabolites
Dihydrofolic acid; 5-Thymidylic acid; dUMP; 5,10-Methylene-THF